Signed pathway graph from NCI-PID. Organism: Homo sapiens.

- CDKN2A inhibits (-) CDK6; CCND2; CDK4
- CDKN2B inhibits (-) CDK6; CCND2; CDK4
- CDKN2C inhibits (-) CDK6; CCND2; CDK4
- CDK4 activates or gives rise to (+) CCND2
- CDK4 inhibits (-) RB1
- CCND2 activates or gives rise to (+) CDK6; CDK4
- CCND2 inhibits (-) RB1
- CDK6 activates or gives rise to (+) CCND2
- CDK6 inhibits (-) RB1
- RB1 suppresses (-) G1/S progression (process)

Genes (7): CCND2, CDK4, CDK6, CDKN2A, CDKN2B, CDKN2C, RB1

Pathway: TCGA08_retinoblastoma